methylglyoxal degradation VI

Organisms with evidence: Capra hircus, Homo sapiens, Mammalia, Rattus norvegicus
Source: MetaCyc

Identifier: MGLDLCTANA-PWY
Pathway class: Methylglyoxal Detoxification
Expected taxonomic range: Mammalia
References: PMID 11955284, 10597025, 2663129, 6386056, 12616643, 14203169, 14323585

Summary:
General Background

Methylglyoxal is produced in small amounts during glycolysis (via glycerone phosphate), fatty acid metabolism (via acetone), and protein metabolism (via aminoacetone). Methylglyoxal is highly toxic, most likely as a result of its interaction with protein side chains (see [PMID 10597025] for a review). There are several pathways for the detoxification of methylglyoxal, based on different enzymes that are able to convert methylglyoxal to less toxic compounds. These enzymes include glyoxalase enzymes, methylglyoxal reductases, aldose reductases, aldehyde reductases and methylglyoxal dehydrogenases.

About This Pathway

This pathway is different from the pathways methylglyoxal degradation IV and methylglyoxal degradation V in that (R)-lactaldehyde and (R)-lactate are involved, rather than the L-specific isomers.

Methylglyoxal reductase enzymes that are specific for the D-form of lactaldehyde have been purified from rat liver [PMID 14323585] and goat liver [PMID 6386056]. Both enzymes were specific for NADH (although the goat liver enzyme would accept NADPH, resulting in lower activity). The rat enzyme was isolated as catalyzing the reverse reaction (the oxidation of D-lactaldehyde to methylglyoxal), but that reaction was shown to be reversible.

While the rest of this pathway has not been characterized well, the presence of the enzymes required to metabolize (R)-lactaldehyde to pyruvate via (R)-lactate in mammalian cells is well documented [PMID 12616643, 11955284]. Some literature suggests that (R)-propane-1,2-diol is also a product of (R)-lactaldehyde metabolism [PMID 14203169].

Reactions in order:
1. methylglyoxal + NADH + H+ <=> (R)-lactaldehyde + NAD+ (EC 1.1.1.78; D-LACTALDEHYDE-DEHYDROGENASE-RXN)
   enzyme: methylglyoxal reductase (NADH-dependent), gene not recorded; inhibited by iodoacetate, N-ethylmaleimide, p-chloromercuribenzoate
   enzyme: methylglyoxal reductase, gene not recorded (protein methylglyoxal reductase α subunit + methylglyoxal reductase subunit)
2. (R)-lactaldehyde + NAD+ + H2O => 2 H+ + (R)-lactate + NADH (LACTALDEHYDE-OXI-RXN)
   enzyme: 4-trimethylaminobutyraldehyde dehydrogenase, gene not recorded
3. (R)-lactate + 2 oxidized c-type cytochrome <=> pyruvate + 2 reduced c-type cytochrome + 2 H+ (EC 1.1.2.4; D-LACTATE-DEHYDROGENASE-CYTOCHROME-RXN)
   enzyme: D-lactate dehydrogenase (cytochrome) [Homo sapiens], encoded by LDHD (Q86WU2); cofactors: FAD; located in mitochondrial inner membrane
   enzyme: lactate dehydrogenase [Arabidopsis thaliana], encoded by AT5G06580 (At5g06580)
4. (R)-lactaldehyde + NADH + H+ => (R)-propane-1,2-diol + NAD+ (EC 1.1.1.77; RXN-8641)
   no enzyme is linked to this step in the database
   follows step 1

Genes (2): LDHD, AT5G06580
